Candidate Homo sapiens genes, from OCR of the figure and alias matching: TNFRSF4, IQGAP1, CXCR4, CXCL12, TNFRSF10B, CRK, MAPK14, MAPK1, AIMP2, GRAP2, AHSA1, POLDIP2, MAPK11, MAPK12, MAPK13

Caption: IQGAP1 in immune regulation. This figure outlines the diverse roles of IQGAP1 in regulating immune cell function across different contexts. (A) Regulation of T Cell Activation: IQGAP1 modulates T cell activation by influencing the interaction between the costimulatory receptors OX40 and CD134, promoting T cell activation. (B) CXCR4-Mediated Chemotaxis: IQGAP1 regulates the endocytosis and recycling of the CXCR4 receptor, which is critical for SDF-1-driven chemotaxis and immune cell migration, contributing to effective immune responses. (C) Neutrophil Immune Effector Function: IQGAP1 controls the processes of NETosis and ROS generation in neutrophils, which are essential for maintaining their pathogen-phagocytosis abilities. Neutrophil dysfunction following IQGAP1 knockout impairs immune responses. (D) IQGAP1 in Mycobacterial Infection: In macrophages infected with Mycobacterium tuberculosis, IQGAP1 expression is upregulated and plays a role in suppressing inflammation through the p38 and NF-κB signaling pathways
Paper: IQGAP1: cross-disease target via receptor-pathway networks. Shaopeng Zhu, et al. Front Oncol. 2025;15(NA). PMC12479253, F3
Pathway figure: IQGAP1 in immune regulation
